Organism: Macaca fascicularis (Crab-eating macaque) (Cynomolgus monkey)

Member: Cytochrome c oxidase subunit 7B2, mitochondrial, gene COX7B2, UniProt Q4R648
  Location: Mitochondrion inner membrane; Single-pass membrane protein
  Function: Component of the cytochrome c oxidase, the last enzyme in the mitochondrial electron transport chain which drives oxidative phosphorylation. The respiratory chain contains 3 multisubunit complexes succinate dehydrogenase (complex II, CII), ubiquinol-cytochrome c oxidoreductase (cytochrome b-c1 complex, complex III, CIII) and cytochrome c oxidase (complex IV, CIV), that cooperate to transfer electrons derived from NADH and succinate to molecular oxygen, creating an electrochemical gradient over the inner membrane that drives transmembrane transport and the ATP synthase. Cytochrome c oxidase is the component of the respiratory chain that catalyzes the reduction of oxygen to water. Electrons originating from reduced cytochrome c in the intermembrane space (IMS) are transferred via the dinuclear copper A center (CU(A)) of subunit 2 and heme A of subunit 1 to the active site in subunit 1, a binuclear center (BNC) formed by heme A3 and copper B (CU(B)). The BNC reduces molecular oxygen to 2 water molecules using 4 electrons from cytochrome c in the IMS and 4 protons from the mitochondrial matrix.
  Evidence for the pathway: by similarity
Member: Cytochrome c oxidase subunit 7C, mitochondrial, gene COX7C, UniProt Q8SPI1
  Location: Mitochondrion inner membrane; Single-pass membrane protein
  Function: Component of the cytochrome c oxidase, the last enzyme in the mitochondrial electron transport chain which drives oxidative phosphorylation. The respiratory chain contains 3 multisubunit complexes succinate dehydrogenase (complex II, CII), ubiquinol-cytochrome c oxidoreductase (cytochrome b-c1 complex, complex III, CIII) and cytochrome c oxidase (complex IV, CIV), that cooperate to transfer electrons derived from NADH and succinate to molecular oxygen, creating an electrochemical gradient over the inner membrane that drives transmembrane transport and the ATP synthase. Cytochrome c oxidase is the component of the respiratory chain that catalyzes the reduction of oxygen to water. Electrons originating from reduced cytochrome c in the intermembrane space (IMS) are transferred via the dinuclear copper A center (CU(A)) of subunit 2 and heme A of subunit 1 to the active site in subunit 1, a binuclear center (BNC) formed by heme A3 and copper B (CU(B)). The BNC reduces molecular oxygen to 2 water molecules using 4 electrons from cytochrome c in the IMS and 4 protons from the mitochondrial matrix.
  Evidence for the pathway: by similarity
Member: Cytochrome c oxidase subunit 8A, mitochondrial, gene COX8A, UniProt Q8SPI5
  Location: Mitochondrion inner membrane; Single-pass membrane protein
  Function: Component of the cytochrome c oxidase, the last enzyme in the mitochondrial electron transport chain which drives oxidative phosphorylation. The respiratory chain contains 3 multisubunit complexes succinate dehydrogenase (complex II, CII), ubiquinol-cytochrome c oxidoreductase (cytochrome b-c1 complex, complex III, CIII) and cytochrome c oxidase (complex IV, CIV), that cooperate to transfer electrons derived from NADH and succinate to molecular oxygen, creating an electrochemical gradient over the inner membrane that drives transmembrane transport and the ATP synthase. Cytochrome c oxidase is the component of the respiratory chain that catalyzes the reduction of oxygen to water. Electrons originating from reduced cytochrome c in the intermembrane space (IMS) are transferred via the dinuclear copper A center (CU(A)) of subunit 2 and heme A of subunit 1 to the active site in subunit 1, a binuclear center (BNC) formed by heme A3 and copper B (CU(B)). The BNC reduces molecular oxygen to 2 water molecules using 4 electrons from cytochrome c in the IMS and 4 protons from the mitochondrial matrix.
  Evidence for the pathway: by similarity

Pathway: oxidative phosphorylation (energy metabolism) in Macaca fascicularis (Crab-eating macaque) (Cynomolgus monkey).
